STMN2 (Homo sapiens): relations recorded in Comparative Toxicogenomics Database
Pathway Commons computed the links between genes from records about chemicals. Many just mean that two genes share a chemical or a treatment in the cited papers.

STMN2 has its expression controlled by BMP4 [PMID 34480604]; EGF [PMID 34480604]; FGF1 [PMID 34480604]; FGF2 [PMID 34480604]; FGF9 [PMID 34480604]; HGF [PMID 34480604]; INHBA [PMID 34480604]; INS [PMID 28628672]; NOG [PMID 27188386]; PPARA [PMID 19710929]; WNT3A [PMID 34480604].
STMN2 is affected by 17beta-estradiol [PMID 17404688]; 2,2',5,5'-tetrachlorobiphenyl [PMID 36804509]; 2,3,7,8-tetrachlorodibenzodioxine [PMID 21998131, 32109520]; 3-isobutyl-1-methyl-7H-xanthine [PMID 28628672]; 4,4'-sulfonyldiphenol [PMID 28628672]; 5-aza-2'-deoxycytidine [PMID 23300844]; CHIR 99021 [PMID 34480604]; L-ascorbic acid [PMID 34480604]; L-ascorbic acid 2-phosphate [PMID 34480604]; XAV939 [PMID 34480604]; aflatoxin B1 [PMID 27153756]; arotinoid acid [PMID 34480604]; arsenite(3-) [PMID 23974009]; belinostat [PMID 26272509, 27188386]; benzo[a]pyrene [PMID 21839799, 22316170, 27901495]; bis(2-ethylhexyl) phthalate [PMID 31163220]; cisplatin [PMID 23300844]; cortisol [PMID 34480604]; dexamethasone [PMID 28628672]; dorsomorphin [PMID 27188386]; indometacin [PMID 28628672]; ivermectin [PMID 32959892]; methylmercury chloride [PMID 23179753, 26272509, 27188386, 28001369]; mifepristone [PMID 17584828]; nickel atom [PMID 25583101].
STMN2 is affected by panobinostat [PMID 26272509, 27188386]; pirinixic acid [PMID 19710929]; progesterone [PMID 17404688]; rotenone [PMID 33512557]; sarin [PMID 19522546]; trichostatin A [PMID 24935251, 26272509, 26705709, 27188386]; triclosan [PMID 30510588]; uranium atom [PMID 15672453]; valproic acid [PMID 19136453, 20546886, 23179753, 24383497, 24935251, 25979313 and 6 more]; vorinostat [PMID 26272509, 27188386].